Organism: Pseudoalteromonas atlantica (strain T6c / ATCC BAA-1087)

Sub-pathway: pyridoxal 5'-phosphate from pyridoxamine 5'-phosphate
Step 1 of 1: Pyridoxine/pyridoxamine 5'-phosphate oxidase, gene pdxH (Patl_3147), UniProt Q15R35, EC 1.4.3.5
  pyridoxamine 5'-phosphate + O2 + H2O = pyridoxal 5'-phosphate + H2O2 + NH4(+) [RHEA:15817]
  pyridoxine 5'-phosphate + O2 = pyridoxal 5'-phosphate + H2O2 [RHEA:15149]
  Cofactors: FMN
  Evidence for the pathway: by sequence model

Sub-pathway: pyridoxal 5'-phosphate from pyridoxine 5'-phosphate
Step 1 of 1: Pyridoxine/pyridoxamine 5'-phosphate oxidase, gene pdxH (Patl_3147), UniProt Q15R35, EC 1.4.3.5
  pyridoxamine 5'-phosphate + O2 + H2O = pyridoxal 5'-phosphate + H2O2 + NH4(+) [RHEA:15817]
  pyridoxine 5'-phosphate + O2 = pyridoxal 5'-phosphate + H2O2 [RHEA:15149]
  Cofactors: FMN
  Evidence for the pathway: by sequence model

Pathway: pyridoxal 5'-phosphate salvage (cofactor metabolism) in Pseudoalteromonas atlantica (strain T6c / ATCC BAA-1087).
